Organism: Bos taurus
Type: enzyme
General function: Involved in hormone activity
Specific function: Stimulates formation of NaHCO(3)-rich pancreatic juice and secretion of NaHCO(3)-rich bile and inhibits HCl production by the stomach.

Associated metabolites:
Hydrochloric acid

Protein: Secretin (gene SCT, UniProt P63296, BMDBP02561)